beta-Naphthoflavone
Gallus gallus, Comparative Toxicogenomics Database, MeSH D019324

Beta-Naphthoflavone results in increased expression of mRNA:
- CYP1A4 (PMID 28536482)
- CYP1A5 (PMID 9705900)

Beta-Naphthoflavone results in increased expression of protein:
- CYP1A1 (PMID 11544144)

Interactions in context:
- beta-Naphthoflavone results in decreased expression of and results in decreased activity of SIRT6 protein (PMID 28536482)
- Niacinamide inhibits the reaction [beta-Naphthoflavone results in decreased expression of and results in decreased activity of SIRT6 protein] (PMID 28536482)

Effects on cell and tissue processes:
- beta-Naphthoflavone results in decreased NAD biosynthetic process, in Embryo, Nonmammalian, Thymus Gland (PMID 28536482)
- beta-Naphthoflavone results in decreased NAD biosynthetic process, in Embryo, Nonmammalian, Liver (PMID 28536482)
- beta-Naphthoflavone results in decreased thymus development, in Embryo, Nonmammalian, Thymus Gland (PMID 28536482)
- N-(oxo-5,6-dihydrophenanthridin-2-yl)-N,N-dimethylacetamide hydrochloride inhibits the reaction [beta-Naphthoflavone results in decreased thymus development], in Embryo, Nonmammalian, Thymus Gland (PMID 28536482)
- beta-Naphthoflavone results in increased triglyceride biosynthetic process, in Embryo, Nonmammalian, Liver (PMID 28536482)
- N-(oxo-5,6-dihydrophenanthridin-2-yl)-N,N-dimethylacetamide hydrochloride inhibits the reaction [beta-Naphthoflavone results in increased triglyceride biosynthetic process], in Embryo, Nonmammalian, Liver (PMID 28536482)
